Relations of Homo sapiens GABRG3 in Comparative Toxicogenomics Database, through Pathway Commons

GABRG3 is affected by 4,4'-sulfonyldiphenol [PMID 31601247]; aflatoxin B1 [PMID 30157460]; benzo[a]pyrene [PMID 27901495]; bisphenol A [PMID 31601247]; entinostat [PMID 27188386]; fulvestrant [PMID 31601247]; lead(0) [PMID 28903495]; progesterone [PMID 16000229]; sarin [PMID 19522546]; triclosan [PMID 30510588]; valproic acid [PMID 29154799].